Target: PDCD10
Organism: Homo sapiens
Identifier: Q9BUL8
Protein name: Programmed cell death protein 10

Regulation collected from pathway and interaction resources:
- STK25 (Serine/threonine-protein kinase 25) acts on PDCD10 [DIP, HINT, HPRD, HuRI, IntAct, Lit-BM-17, PhosphoPoint, PhosphoSite, SIGNOR, SPIKE, iPTMnet; PMID 23665169, 17657516, 18782753, 32707033, 33961781, 35271311, 16189514, 21516116, 25416956, 31515488, 32296183, 23455922, 26186194, 19370760]
- STK24 (Serine/threonine-protein kinase 24) acts on PDCD10 [DIP, HINT, HPRD, HuRI, IntAct, Lit-BM-17, PhosphoPoint, SPIKE; PMID 23541896, 17353931, 17657516, 18782753, 32707033, 33961781, 35271311, 16189514, 21516116, 25416956, 31515488, 32296183, 23455922]
- STK26 (Serine/threonine-protein kinase 26) acts on PDCD10 [DIP, HINT, HuRI, IntAct, PhosphoSite, iPTMnet; PMID 23541896, 23665169, 18782753, 32707033, 33961781, 35271311, 31515488, 32296183]
- PTPN13 (Tyrosine-protein phosphatase non-receptor type 13) inhibits PDCD10 [DEPOD, Lit-BM-17, SIGNOR, SPIKE, Wang; PMID 17657516]
- Signalling regulators without a cited paper, each activates PDCD10: MAX, MYC [Wang]
- MYC (Myc proto-oncogene protein) induces transcription of PDCD10 [Pavlidis2021, RegNetwork, TRED, DoRothEA confidence D; PMID 19442737]
- hsa-miR-425-5p targets the mRNA of PDCD10 [miRTarBase; PMID 26647742, 27132035]
- hsa-miR-107 targets the mRNA of PDCD10 [ncRDeathDB; PMID 22482882]
- hsa-miR-222-3p targets the mRNA of PDCD10 [miRTarBase; PMID 32483426]
- Phosphorylation at Ser39 by STK25 [PhosphoSite, SIGNOR; PMID 19370760]; STK26 [PhosphoSite]
- Phosphorylation at Thr43 by STK25 [PhosphoSite, SIGNOR; PMID 19370760]; STK26 [PhosphoSite]
- Binding partners, no direction known: CCM2 [HINT, IntAct, KEGG, SPIKE; PMID 17657516, 23266514, 25825518, 27027284]; PDCD10 [DIP, HINT; PMID 23665169, 20489202, 20682288, 21632544, 23541896, 25825518]; PGCKA1 [HINT, HuRI, IntAct; PMID 33961781, 25416956, 31515488, 32296183]; PROSER2 [HINT, HuRI; PMID 33961781]; STRN [HINT, HuRI, IntAct; PMID 18782753, 24366813, 26496610, 33961781]

Intercellular roles and location: intracellular, plasma membrane